Pathway figure: Conceptual pathway where thermal burn injury triggers the generation and release of MVPs carrying PAF agonists, which then could contribute to a range of physiological responses from localized inflammation to multiple organ dysfunction
Paper: Evidence for microvesicle particles and platelet-activating factor as effectors for systemic effects of thermal burn injury. Akhil Varghese Parackal, et al. Front Immunol. 2026 Feb 24;17(NA). PMC12974263, F1
Automatic matches of the figure's words to Homo sapiens gene names (unchecked): PLA2G4A, KAT5, PCLAF, SMPD1, MVP, MMVP1, MAPK1, MAPK3, MAPK11, MAPK12, MAPK13, MAPK14, MAPK8, MAPK9, MAPK10, NFKB1, RELA, RELB, REL, NFKB2, PTAFR, MYLK, MYLK2, MYLK3, SPACA9, SPG21

Caption: A conceptual pathway where thermal burn injury triggers the generation and release of MVPs carrying PAF agonists, which then could contribute to a range of physiological responses from localized inflammation to multiple organ dysfunction. This model depicts how (1) environmental stressors, such as a thermal burn injury, inflict cell damage on keratinocytes (2) causing increased intracellular calcium (Ca2+) levels (3) and this increased Ca2+ activates intracellular cytosolic phospholipase A2 (cPLA2), leading to the enzymatic generation of Platelet-activating Factor (PAF). (4) The enzymatic PAF activates and amplifies the Platelet-activating Factor receptor (PAFR) (5) activating additional cPLA2 and PAF biosynthesis, creating a positive feedback loop. (6) Environmental stressors also induce the formation of Reactive Oxygen Species (ROS) (7) which trigger the non-enzymatic production of oxidized glycerophosphocholines (oxGPC) (8) which activate the PAFR, contributing to further enzymatic PAF synthesis. (9) Activation of the PAFR also causes the enzyme acid sphingomyelinase (aSMase) to translocate to the plasma membrane through the mitogen-activated protein kinase (MAPK) pathway. (10) The translocated aSMase forms microvesicle particles (MVPs) and (11) these newly formed MVPs carrying PAF and oxGPC are released from the keratinocytes. (12) PAFR agonist-laden MVPs interact with PAFR-positive inflammatory cells, including mast cells (13) contributing to systemic immunosuppression as mast cells migrate to draining lymph nodes, promoting the formation of regulatory T cells (Treg), (14) also local inflammation, largely due to mast cell degranulation. (15) The MVPs can travel systemically to the intestinal epithelium and activate the bowel epithelial PAFR. (16) Stimulation of the intestinal epithelial PAFR leads to the activation of myosin light chain kinase (MLCK), which compromises the intestinal barrier. (17) The compromised intestinal barrier allows bacterial translocation from the gut, resulting in systemic bacteremia and sepsis. The widespread inflammation and concomitant sepsis lead to Multiple Organ Dysfunction (MOD)
